4beta-formylmethyl-4alpha-methyl-5alpha-cholesta-8,24-dien-3beta-ol (cpd38436) in ModelSEED biochemistry

formula C29H46O2, charge 0; SMILES CC(C)=CCC[C@@H](C)[C@H]1CC[C@H]2C3=C(CC[C@]12C)[C@@]1(C)CC[C@H](O)[C@](C)(C=O)[C@@H]1CC3; InChIKey GFGANDKVOKQAGH-FSDUGWFMSA-N

Synonyms: 4beta-formyl-4alpha-methyl-5alpha-cholesta-8,24-dien-3beta-ol

MetaCyc CPD-21729; ChEBI 143573

Formed in:
- NADH + O2 + H+ + 4beta-hydroxymethyl-4alpha-methylzymosterol => 2 H2O + NAD + 4beta-formylmethyl-4alpha-methyl-5alpha-cholesta-8,24-dien-3beta-ol (rxn54793)
Consumed in:
- NADH + O2 + 4beta-formylmethyl-4alpha-methyl-5alpha-cholesta-8,24-dien-3beta-ol => H2O + NAD + 4beta-carboxy-4alpha-methyl-5alpha-cholesta-8,24-dien-3beta-ol (rxn54794)